MNXR186723: reaction in the MetaNetX namespace

Reaction: Microtubules + ATP + H2O = Tubulin-Heterodimers + ADP + phosphate
Not balanced or not checked.
Compounds:
- Microtubules (MNXM1100989; seedM:cpd36238)
- ATP (MNXM3; chebi:30616), C10H12N5O13P3, charge -4, SMILES NC1=NC=NC2=C1N=CN2[C@@H]1O[C@H](COP(=O)([O-])OP(=O)([O-])OP(=O)([O-])[O-])[C@@H](O)[C@H]1O
- H2O (WATER; mnx:WATER), H2O, charge 0, SMILES [H]O[H]
- Tubulin-Heterodimers (MNXM1101135; seedM:cpd37011)
- ADP (MNXM40333; chebi:456216), C10H12N5O10P2, charge -3, SMILES NC1=NC=NC2=C1N=CN2[C@@H]1O[C@H](COP(=O)([O-])OP(=O)([O-])[O-])[C@@H](O)[C@H]1O
- phosphate (MNXM9; chebi:43474), HO4P, charge -2, SMILES [H]OP(=O)([O-])[O-]
EC numbers: 5.6.1.12

The same reaction in each source database:
- ModelSEED rxn46169: H2O + ATP + Microtubules = ADP + Phosphate + H+ + Tubulin-Heterodimers
